# Gambir (JP18)
KEGG drug D06679
Also called: Powdered gambir (JP18); Gamibir (TN)

## Properties
Source: Uncaria gambir, Uncaria
Component: (+)-Catechin, (+/-)-Catechin, (+)-Epicatechin, Quercetin, Chalcone-flavan dimer, Gambiriin C, Gambirtannine, Oxytocopherol, Uncarine A, Uncarine B, Uncarine C, Uncarine D, Uncarine E, Uncarine F, Gambiriin A1, Gambiriin A2, Gambiriin A3, Gambiriin B1, Gambiriin B2, Gambiriin B3, (-)-Catechin, Catechutannic acid, Gambirfluorescein, Resin, Mucus, Dihydrogambirtannine, Oxogambirtannine, Gambirene

## Efficacy
Antidiarrheal

## Classification
Therapeutic category of drugs in Japan > 5  Crude drugs and Chinese medicine formulations > 51  Crude drugs > 510  Crude drugs > 5100  Crude drugs
Classification of Japanese OTC drugs > Agents for digestive organs > 16 Antidiarrheals
Risk category of Japanese OTC drugs > Third-class OTC drugs > Crude drugs > Gambir
Traditional Chinese Medicine in Japan > Crude drugs > Drugs for dampness > Cough suppressants and expectorants
Traditional Chinese Medicine in Japan > Crude drugs > Drugs for external use > Drugs for external use
Crude drugs > Dicot plants: asterids > Rubiaceae (madder family)
Drugs listed in the Japanese Pharmacopoeia > Crude drugs

## Comment
Rubiaceae (madder family) Uncaria gambir leaf and burgeon
Major component: (+)-Catechin
Therapeutic category: 5100
Product: D06679<JP>

## Cross-references
PubChem: 47208330
» Japanese version   » Back
